Organism: Albidiferax ferrireducens (strain ATCC BAA-621 / DSM 15236 / T118) (Rhodoferax ferrireducens)

Sub-pathway: heme O from protoheme
Step 1 of 1: Protoheme IX farnesyltransferase, gene ctaB (Rfer_1689), UniProt Q21XT4, EC 2.5.1.141
  heme b + (2E,6E)-farnesyl diphosphate + H2O = Fe(II)-heme o + diphosphate [RHEA:28070]
  Location: Cell inner membrane; Multi-pass membrane protein
  Function: Converts heme B (protoheme IX) to heme O by substitution of the vinyl group on carbon 2 of heme B porphyrin ring with a hydroxyethyl farnesyl side group.
  Evidence for the pathway: by sequence model

Pathway: heme O biosynthesis (porphyrin-containing compound metabolism) in Albidiferax ferrireducens (strain ATCC BAA-621 / DSM 15236 / T118) (Rhodoferax ferrireducens).
